Protumor role of the cGAS-STING signaling pathway
Comprehensive elaboration of the cGAS-STING signaling axis in cancer development and immunotherapy. Juyan Zheng, et al. Mol Cancer. 2020;19:133. PMC7450153, F3

The protumor role of the cGAS-STING signaling pathway. A Chronic activation of STING creates an immunosuppressive tumor microenvironment. Continuous STING activation in turn impedes the original antitumor immunity by increasing the infiltration of MDSCs, Tregs and expression of PD-L1, IDO and CCR2, while decreasing the infiltration of NK cells, DCs and T cells. B The function of the STING signaling in tumor metastasis. B-1 delineates the cell autonomous pro-metastasis effect, and B-2, B-3 depict the cell nonautonomous pro-metastasis effect

Candidate Homo sapiens genes, from OCR of the figure and alias matching: MSC, CCR2, NFKB1
